Changes in the purine pathway associated with CE grown (14 days) in different levels of lead acetate
Metabolic profiling in Caenorhabditis elegans provides an unbiased approach to investigations of dosage dependent lead toxicity. Gita Sudama, et al. Metabolomics. 2013 Feb;9(1):189-201. PMC3548106, F5

Changes in the purine pathway associated with CE grown (14 days) in different levels of lead acetate. The metabolites not measured are grayed-out in smaller font. The measured metabolites from the nematode populations are in larger black font. If there is no significant change in the metabolite when compared to the untreated, the color remains unchanged (black). If the metabolite concentration is blue it denotes a decrease in concentration compared to the untreated nematodes. A red metabolite concentration denotes an increase in concentration compared to the untreated nematode (Color figure online)

Candidate Homo sapiens genes, from OCR of the figure and alias matching: NT5C2, MFAP1, EMP2, BRAP
